Relations of Homo sapiens CTNND1 in PhosphoSitePlus, through Pathway Commons

CTNND1 has its phosphorylation controlled by CSNK1A1 [PMID 15684660, 17081983, 17494752, 18212344, 18220336, 18578522 and 45 more]; CSNK1E [PMID 15684660, 17081983, 17494752, 18212344, 18220336, 18578522 and 45 more]; MAPK1 [PMID 15684660, 16964243, 17855441, 19664994, 19664995, 20736484 and 14 more]; MAPK3 [PMID 15684660, 16964243, 17855441, 19664994, 19664995, 20736484 and 14 more]; PRKCA [PMID 18158786, 18950621, 20363803, 21406692, 22798526, 24275569 and 5 more]; PRKCE [PMID 15684660, 17081983, 17494752, 18212344, 18220336, 18578522 and 45 more].